1-(15Z-tetracosenoyl)-2-(9Z,12Z,15Z-octadecadienoyl)-sn-glycero-3-phosphoserine (cpd25387) in ModelSEED biochemistry

formula C48H85NO10P, charge -1, mass 867.0; SMILES CC/C=C\C/C=C\C/C=C\CCCCCCCC(=O)O[C@H](COC(=O)CCCCCCCCCCCCC/C=C\CCCCCCCC)COP(=O)([O-])OC[C@H]([NH3+])C(=O)[O-]; InChIKey ZILMAWPPCBPEPO-ODPNAUHCSA-M

Synonyms: 1-24:1-2-18:3-phosphatidylserine; 24:1-18:3-PS; phosphatidyl-L-serine (1-24:1-2-18:3)

MetaCyc CPD-8704

Formed in:
- H2O [inside] + ATP [inside] + 1-(15Z-tetracosenoyl)-2-(9Z,12Z,15Z-octadecadienoyl)-sn-glycero-3-phosphoserine [inside] => ADP [inside] + Phosphate [inside] + H+ [inside] + 1-(15Z-tetracosenoyl)-2-(9Z,12Z,15Z-octadecadienoyl)-sn-glycero-3-phosphoserine [outside] (rxn18342, EC 3.6.3.1)
- L-Serine + 1-(15Z-tetracosenoyl)-2-(9Z,12Z,15Z-octadecatrienoyl)-sn-glycero-3-phosphoethanolamine <=> Aminoethanol + 1-(15Z-tetracosenoyl)-2-(9Z,12Z,15Z-octadecadienoyl)-sn-glycero-3-phosphoserine (rxn23698, EC 2.7.8.29)
Consumed in:
- H+ + 1-(15Z-tetracosenoyl)-2-(9Z,12Z,15Z-octadecadienoyl)-sn-glycero-3-phosphoserine => CO2 + 1-(15Z-tetracosenoyl)-2-(9Z,12Z,15Z-octadecatrienoyl)-sn-glycero-3-phosphoethanolamine (rxn36980, EC 4.1.1.65)